Relations of Homo sapiens MAGEA6 in Comparative Toxicogenomics Database, through Pathway Commons
Gene-to-gene relations here were derived automatically, often by joining two papers through a shared chemical. They need not mean that one gene acts on the other.

MAGEA6 has its expression controlled by MIR34A.
MAGEA6 is affected by 5-aza-2'-deoxycytidine [PMID 18240144, 18791715]; 5-fluorouracil [PMID 15352031]; CGP 52608 [PMID 28238834]; N(alpha)-methyl-L-tryptophan [PMID 31054353]; aflatoxin B1 [PMID 27153756]; butanal [PMID 26079696]; gallic acid [PMID 34408198]; valproic acid [PMID 29154799].
MAGEA6 is in a complex with MIR34A; RORA.